ERP6 (SGD:S000002970)
Organism: Saccharomyces cerevisiae S288C
Type: Gene Ontology causal activity model

Annotated activities:
- ERP6 acts in endoplasmic reticulum to Golgi vesicle-mediated transport [genetic interaction: PMID 10359606]
- ERP6 has no recorded molecular function [no data found: GO_REF:0000015]
Other statements:
- ERP6 (located in endoplasmic reticulum) [high throughput direct assay: PMID 26928762]
- ERP6 (located in membrane) [match to sequence model: PMID 10359606]
- ERP6 (located in mitochondrion) [high throughput direct assay: PMID 16823961]